L-2-Amino-6-oxopimelate (cpd02414) in ModelSEED biochemistry

formula C7H10NO5, charge -1, mass 188.0; SMILES [NH3+][C@@H](CCCC(=O)C(=O)[O-])C(=O)[O-]; InChIKey UKCSFKLWNHUBDY-BYPYZUCNSA-M

Synonyms: (2S)-2-ammonio-6-oxoheptanedioate; (S)-2-amino-6-oxoheptanedioate; L-2-Amino-6-oxoheptanedioate; L-alpha-amino-epsilon-keto-pimelate

KEGG C03871; MetaCyc L-ALPHA-AMINO-EPSILON-KETO-PIMELATE; ChEBI 58556

Formed in:
- H2O + NADP + meso-2,6-Diaminopimelate <=> NADPH + NH3 + H+ + L-2-Amino-6-oxopimelate (rxn01991, EC 1.4.1.16)
- 2 H2O + NADP + meso-2,6-Diaminopimelate + tetrahydrodipicolinate <=> NADPH + NH3 + 2 L-2-Amino-6-oxopimelate (rxn50161)
Consumed in:
- L-2-Amino-6-oxopimelate => H2O + H+ + tetrahydrodipicolinate (rxn03012, EC 3.5.99.-)